MNXR199723: phospholipid-hydroperoxide glutathione peroxidase

Reaction: 2 glutathione disulfide + (4Z,7Z,10S,11E,13Z,15E,17S,19Z)-10,17-dihydroxydocosahexaenoic acid + 2 H2O = (10S,17S)-diHpDHA + H(+) + 4 glutathione
Mass and charge balanced.
EC numbers: 1.11.1.12 (phospholipid-hydroperoxide glutathione peroxidase)

The same reaction in each source database:
- MetaCyc RXN-23030: (10S,17S)-diHpDHA + 4 glutathione => protectin DX + 2 glutathione disulfide + 2 H2O
